Urate (cpd00300) in ModelSEED biochemistry

formula C5H4N4O3, charge 0, mass 168.0; SMILES O=c1[nH]c(=O)c2[nH]c(=O)[nH]c2[nH]1; InChIKey LEHOTFFKMJEONL-UHFFFAOYSA-N

Synonyms: 2,6,8-trihydroxypurine; 2,6,8-trioxopurine; 2,6,8-trioxypurine; 7,9-dihydro-1H-purine-2,6,8(3H)-trione; 8-hydroxyxanthine; 9H-purine-2,6,8-triol; URIC ACID; Uric acid

KEGG C00366; MetaCyc CPD-15332, URATE; ChEBI 17775; BiGG urate

Formed in:
- H2O + NAD + XAN <=> NADH + H+ + Urate (rxn01522, EC 1.1.1.204, 1.17.1.4)
- H2O + O2 + XAN => H2O2 + Urate (rxn01524, EC 1.17.3.2)
- H+ [outside] + Urate [outside] <=> H+ [inside] + Urate [inside] (rxn05636)
- Phosphate + Urate-3-ribonucleoside => Urate + Ribose 1-phosphate (rxn06205, EC 2.4.2.16)
- H2O + H+ + 8-Oxoguanine => NH3 + Urate (rxn16715, EC 3.5.4.32)
- H2O + 6,8-dihydroxypurine => H+ + Urate (rxn25125)
- 6,8-dihydroxypurine => Urate (rxn30969)
- NAD + XAN => NADH + Urate (rxn30995)
- O2 + 2-Oxoglutarate + XAN => CO2 + Succinate + Urate (rxn40611, EC 1.14.11.48)
- H2O + 2 NAD + H+ + 6,8-dihydroxypurine => 2 NADH + Urate (rxn45959)
- H2O2 => H2O + O2 + Urate (rxn46850, EC 1.7.3.3)
- H2O [inside] + ATP [inside] + Urate [inside] => ADP [inside] + Phosphate [inside] + H+ [inside] + Urate [outside] (rxn49065)
- Urate [outside] <=> Urate [inside] (rxn54860)
- H2O + O2 + H+ + 6,8-dihydroxypurine => H2O2 + Urate (rxn56446)
- H2O + NAD + 6,8-dihydroxypurine => NADH + Urate (rxn59688)
Consumed in:
- H2O + O2 + Urate => H2O2 + 5-Hydroxyisourate (rxn01523, EC 1.7.3.3)
- Urate + Ribose 1-phosphate => Phosphate + Urate D-ribonucleotide (rxn01915, EC 2.4.2.16)
- 2 H2O + O2 + Urate => CO2 + H2O2 + Allantoin (rxn09370, EC 1.7.3.3)
- Urate => CO2 + Allantoin (rxn11189)
- NADH + O2 + H+ + Urate => H2O + NAD + 5-Hydroxyisourate (rxn16356, EC 1.14.13.113)
- 2 H2O + O2 + Urate => CO2 + H2O2 + (S)(+)-Allantoin (rxn26352)
- O2 + Urate => CO2 + H2O2 + Allantoin (rxn28343, EC 1.7.3.3)
- NADH + O2 + H+ + Urate <=> H2O + NAD (rxn42197, EC 1.14.13.113)
- O2 + Urate + Donor-H2 <=> H2O + Acceptor (rxn46430)
- NADPH + O2 + H+ + Urate => H2O + NADP + 5-Hydroxyisourate (rxn53166)